Role of inositol in insulin signalling pathway (inspired on Larner and Brautigan)
Inositol and antioxidant supplementation: Safety and efficacy in pregnancy. Gloria Formoso, et al. Diabetes Metab Res Rev. 2019 Jul;35(5):e3154. PMC6617769, F1

Role of inositol in insulin signalling pathway (inspired on Larner and Brautigan). Upon binding with its receptor (IR), insulin induces IRS‐1 recruitment and activation. One of the principal IR/IRS target, PI3K, then generates Phosphatidilinositol to activate PDK1 and subsequently PKB/Akt. These actions are involved in GLUT4 translocation and in glycogen synthesis. According to the theory of Larner and Brautigan, IR activation might also be coupled to a heterotrimeric G protein, which in turn activates a phospholipase responsible for Glycosilphosphatidylinositol hydrolysis with the production of soluble inositol phosphoglycans. Upon insulin receptor activation, inositol phosphoglycans are released outside the cell and subsequently reimported by SMIT. Inositol phosphoglycans may act as a putative second insulin messenger. In the cytoplasm, inositol phosphoglycan binds to and allosterically activates PP2Cα and/or IRS, with the consequent direct stimulation of glycogen synthase. In the mitochondria, activated PDHP stimulates PDH and consequently glucose oxidative metabolism. Abbreviations: GLUT‐4 glucose transporter 4; GSK3, glycogen synthase kinase 3; IR, insulin receptor; IRS insulin receptor substrates; PDH, pyruvate dehydrogenase; PDHP, pyruvate dehydrogenase phosphatase; PDK‐1 phosphoinositide‐dependent kinase 1; PI3K, phosphoinositide 3 kinase; PKB/Akt, protein kinase B/Akt; SMIT, sodium/myo‐inositol transporter; PP2Cα, phosphoprotein phosphatase 2C alpha

Text mining of the figure suggests these Homo sapiens genes: AKT3, AKT1, PIK3CB, PIK3CD, PIK3CG, IRS1, IRS4, IRS2, AKT2, PIK3R3, PIK3R4, PIK3CA, SLC5A3, PIK3R6, PPM1A, PDK1, PIK3R5
